Reaction: a lipoprotein signal peptide + an (S-diacyl-sn-glyceryl)-L-cysteinyl-[apolipoprotein] = a [prolipoprotein]-S-1,2-diacyl-sn-glyceryl-L-cysteine + H2O
Not balanced or not checked.

The same reaction in each source database:
- MetaCyc: a [prolipoprotein]-S-1,2-diacyl-sn-glyceryl-L-cysteine + H2O => an (S-diacyl-sn-glyceryl)-L-cysteinyl-[apolipoprotein] + a lipoprotein signal peptide

Names: signal peptidase II
EC numbers: 3.4.23.36 (signal peptidase II)
Source identifiers: MetaCyc RXN-17362
MetaNetX MNXR120867
